Enzyme: HASPIN (histone H3 associated protein kinase)
Species: Homo sapiens
Database: iPTMnet

Substrates (phosphorylation sites) (3):
- H3-3A (H3.3 histone A): T4 (UniProt); PMID 15681610
- H3C1 (H3 clustered histone 1): T4 (UniProt); PMID 15681610
- H3C15 (H3 clustered histone 15): T4 (UniProt); PMID 15681610
